Relations of Homo sapiens ZNF593 in Comparative Toxicogenomics Database, through Pathway Commons
Pathway Commons computed the links between genes from records about chemicals. Many just mean that two genes share a chemical or a treatment in the cited papers.

ZNF593 has its state changed by AQP7 [PMID 11972053, 32406909]; AQP9 [PMID 11972053, 19341753, 32406909]; AS3MT [PMID 28537708, 32406909]; CTSL [PMID 23968587, 32406909]; GSTO1 [PMID 16930657, 32406909]; PNP [PMID 12928150, 19248796, 32406909]; SLCO1B1 [PMID 16479312, 32406909].
ZNF593 is affected by (+)-catechin [PMID 15465739]; 17beta-estradiol [PMID 25210133, 31614463]; Flavonoids analog [PMID 15465739]; N(alpha)-methyl-L-tryptophan [PMID 31054353]; Vitamin E [PMID 19244175]; aflatoxin B1 [PMID 27153756]; arsenite(3-) [PMID 32406909]; benzo[a]pyrene [PMID 21632981, 27901495]; bisphenol A [PMID 21786754, 30903817, 33376534]; butanal [PMID 26079696]; caffeine [PMID 35688186]; cyclosporin A [PMID 20106945, 25562108]; cylindrospermopsin [PMID 24921660]; ethyl methanesulfonate [PMID 23649840]; menadione [PMID 20044591]; methyl methanesulfonate [PMID 23649840]; nickel atom [PMID 24768652, 25583101]; perfluorononanoic acid [PMID 32588087]; phenobarbital [PMID 19159669]; polyphenol [PMID 15465739]; ribonucleotide; temozolomide [PMID 31758290]; tert-butyl hydroperoxide [PMID 15336504]; urethane [PMID 28818685]; valproic acid [PMID 23179753, 29154799].
ZNF593 is in a complex with G3BP1.